Bloc1s3 (MGI:MGI:2678952)
Organism: Mus musculus
Type: Gene Ontology causal activity model

Annotated activities:
- Bloc1s3 acts causally upstream of or within platelet dense granule organization [PMID 15265785]
- Bloc1s3 acts causally upstream of or within response to xenobiotic stimulus [PMID 2513223]
- Bloc1s3 acts causally upstream of or within developmental pigmentation [PMID 15102850]
- Bloc1s3 acts causally upstream of or within blood coagulation [PMID 15265785]
- Bloc1s3 acts causally upstream of or within positive regulation of natural killer cell activation [PMID 7089489]
- Bloc1s3 acts causally upstream of or within melanosome organization [PMID 15265785]
- Bloc1s3 acts causally upstream of or within pigmentation [PMID 2513223]
- Bloc1s3 acts causally upstream of or within pigmentation (occurs in hair) [PMID 4031470]
- Bloc1s3 acts causally upstream of or within secretion of lysosomal enzymes [PMID 7089489]
- Bloc1s3 has protein binding; input Bloc1s1 [PMID 15102850]
- Bloc1s3 has protein binding [PMID 15265785]
- Bloc1s3 has protein binding; input Bloc1s2 [PMID 15102850]
- Bloc1s3 has protein binding; input Snapin [PMID 15102850]
Other statements:
- Bloc1s3 (located in cytoplasm) [PMID 15265785]
- Bloc1s3 (located in cytosol (part of liver)) [PMID 15102850]
- Bloc1s3 (part of BLOC-1 complex) [PMID 15102850]